Leukotriene D4
Homo sapiens, Comparative Toxicogenomics Database, MeSH D017998

Leukotriene D4 results in increased secretion of protein:
- IL6, TNF (PMID 19118273)

Leukotriene D4 binds to protein:
- CYSLTR1 (PMID 10825389)

Leukotriene D4 results in increased activity of protein:
- CYSLTR1 (PMID 18704935)

Leukotriene D4 results in decreased expression of protein:
- FAS (PMID 15990778)

Leukotriene D4 results in increased expression of protein:
- SELP (PMID 9152370)

Interactions in context:
- ALOX5 protein results in increased abundance of Leukotriene D4 (PMID 12629151)
- [zileuton results in decreased activity of ALOX5 protein] which results in decreased abundance of Leukotriene D4 (PMID 10764316)
- Leukotriene D4 promotes the reaction [CYSLTR2 protein binds to ARRB1 protein] (PMID 33288675)
- Leukotriene D4 promotes the reaction [CYSLTR2 protein binds to ARRB2 protein] (PMID 33288675)
- Leukotriene D4 promotes the reaction [CSF2 protein results in increased expression of TGFB1 protein] (PMID 15947480)
- [Leukotriene D4 results in increased activity of CYSLTR1 protein] which results in increased expression of CXCL8 protein (PMID 18704935)
- zafirlukast inhibits the reaction [[Leukotriene D4 results in increased activity of CYSLTR1 protein] which results in increased expression of CXCL8 protein] (PMID 18704935)
- alpha-pentyl-3-(2-quinolinylmethoxy)benzenemethanol inhibits the reaction [Leukotriene D4 binds to and results in increased activity of CYSLTR1 protein] (PMID 14718577)
- BAY u9773 inhibits the reaction [Leukotriene D4 binds to and results in increased activity of CYSLTR1 protein] (PMID 14718577)
- BAY u9773 inhibits the reaction [[Leukotriene D4 binds to and results in increased activity of CYSLTR1 protein] which results in increased abundance of Calcium] (PMID 11093801)
- BAY u9773 inhibits the reaction [Leukotriene D4 binds to CYSLTR1 protein] (PMID 10825389)
- CGP 57698 inhibits the reaction [Leukotriene D4 binds to CYSLTR1 protein] (PMID 10825389)
- CYSLTR1 protein promotes the reaction [Leukotriene D4 results in increased abundance of Calcium] (PMID 15990778)
- CYSLTR1 protein results in increased susceptibility to Leukotriene D4 (PMID 9647482)
- iralukast inhibits the reaction [Leukotriene D4 binds to CYSLTR1 protein] (PMID 10825389)
- Leukotriene D4 binds to and results in increased activity of CYSLTR1 protein (PMID 10391245, 10462554, 11093801)
- [Leukotriene D4 binds to and results in increased activity of CYSLTR1 protein] which results in increased abundance of Calcium (PMID 10391245, 10462554, 11093801)
- [Leukotriene D4 results in increased activity of CYSLTR1 protein] which results in increased abundance of Calcium (PMID 18704935)
- [Leukotriene D4 results in increased activity of CYSLTR1 protein] which results in increased expression of IL6 protein (PMID 18704935)
- [Leukotriene D4 results in increased activity of CYSLTR1 protein] which results in increased expression of TNF protein (PMID 18704935)
- LY 171883 inhibits the reaction [Leukotriene D4 binds to and results in increased activity of CYSLTR1 protein] (PMID 14718577)
- MEN91507 inhibits the reaction [Leukotriene D4 binds to CYSLTR1 protein] (PMID 11996896)
- montelukast inhibits the reaction [Leukotriene D4 binds to and results in increased activity of CYSLTR1 protein] (PMID 10391245, 14718577, 18651869)
- montelukast inhibits the reaction [[Leukotriene D4 binds to and results in increased activity of CYSLTR1 protein] which results in increased abundance of Calcium] (PMID 10462554, 12853847, 20083671)
- montelukast inhibits the reaction [Leukotriene D4 binds to CYSLTR1 protein] (PMID 11996896)
- pobilukast inhibits the reaction [Leukotriene D4 binds to and results in increased activity of CYSLTR1 protein] (PMID 9620942)
- pobilukast inhibits the reaction [[Leukotriene D4 binds to and results in increased activity of CYSLTR1 protein] which results in increased abundance of Calcium] (PMID 10462554)
- pobilukast inhibits the reaction [Leukotriene D4 binds to CYSLTR1 protein] (PMID 10825389)
- pranlukast inhibits the reaction [CYSLTR1 protein results in increased susceptibility to Leukotriene D4] (PMID 9647482)
- pranlukast inhibits the reaction [Leukotriene D4 binds to and results in increased activity of CYSLTR1 protein] (PMID 10391245, 9620942)
- pranlukast inhibits the reaction [[Leukotriene D4 binds to and results in increased activity of CYSLTR1 protein] which results in increased abundance of Calcium] (PMID 10462554)
- pranlukast inhibits the reaction [Leukotriene D4 binds to CYSLTR1 protein] (PMID 10825389, 11996896)
- verlukast inhibits the reaction [Leukotriene D4 binds to and results in increased activity of CYSLTR1 protein] (PMID 10391245, 14718577)
- verlukast inhibits the reaction [[Leukotriene D4 binds to and results in increased activity of CYSLTR1 protein] which results in increased abundance of Calcium] (PMID 8014876)
- verlukast inhibits the reaction [Leukotriene D4 binds to CYSLTR1 protein] (PMID 8384568)
- zafirlukast inhibits the reaction [CYSLTR1 protein promotes the reaction [Leukotriene D4 results in increased abundance of Calcium]] (PMID 15990778)
- zafirlukast inhibits the reaction [CYSLTR1 protein results in increased susceptibility to Leukotriene D4] (PMID 9647482)
- zafirlukast inhibits the reaction [Leukotriene D4 binds to and results in increased activity of CYSLTR1 protein] (PMID 10391245, 14718577, 18651869)
- zafirlukast inhibits the reaction [[Leukotriene D4 binds to and results in increased activity of CYSLTR1 protein] which results in increased abundance of Calcium] (PMID 10462554, 12853847, 20083671)
- zafirlukast inhibits the reaction [Leukotriene D4 binds to CYSLTR1 protein] (PMID 10825389, 11996896, 8384568)
- zafirlukast inhibits the reaction [[Leukotriene D4 results in increased activity of CYSLTR1 protein] which results in increased expression of IL6 protein] (PMID 18704935)
- zafirlukast inhibits the reaction [[Leukotriene D4 results in increased activity of CYSLTR1 protein] which results in increased expression of TNF protein] (PMID 18704935)
- BAY u9773 inhibits the reaction [[Leukotriene D4 binds to and results in increased activity of CYSLTR2 protein] which results in increased abundance of Calcium] (PMID 11093801)
- Leukotriene D4 binds to and results in increased activity of CYSLTR2 protein (PMID 10851239, 11093801, 33288675)
- [Leukotriene D4 binds to and results in increased activity of CYSLTR2 protein] which results in increased abundance of Calcium (PMID 11093801)
- [Leukotriene D4 binds to and results in increased activity of CYSLTR2 protein] which results in increased chemical synthesis of inositol 1-phosphate (PMID 33288675)
- [Leukotriene D4 results in increased activity of CYSLTR2 protein] which results in increased abundance of Calcium (PMID 10851239)
- montelukast inhibits the reaction [Leukotriene D4 binds to CYSLTR2 protein] (PMID 10851239)
- pranlukast inhibits the reaction [Leukotriene D4 binds to CYSLTR2 protein] (PMID 10851239)
- verlukast inhibits the reaction [Leukotriene D4 binds to CYSLTR2 protein] (PMID 10851239)
- zafirlukast inhibits the reaction [Leukotriene D4 binds to CYSLTR2 protein] (PMID 10851239)
- Leukotriene D4 promotes the reaction [ICAM1 protein results in increased expression of TGFB1 protein] (PMID 15947480)
- BAY u9773 inhibits the reaction [Leukotriene D4 results in increased secretion of [IL12A protein binds to IL12B protein]] (PMID 19118273)
- Leukotriene D4 results in increased secretion of [IL12A protein binds to IL12B protein] (PMID 19118273)
- montelukast inhibits the reaction [Leukotriene D4 results in increased secretion of [IL12A protein binds to IL12B protein]] (PMID 19118273)
- zileuton inhibits the reaction [Leukotriene D4 results in increased secretion of [IL12A protein binds to IL12B protein]] (PMID 19118273)
- Leukotriene D4 promotes the reaction [IL5 protein results in increased expression of TGFB1 protein] (PMID 15947480)
- BAY u9773 inhibits the reaction [Leukotriene D4 results in increased secretion of IL6 protein] (PMID 19118273)
- montelukast inhibits the reaction [Leukotriene D4 results in increased secretion of IL6 protein] (PMID 19118273)
- zileuton inhibits the reaction [Leukotriene D4 results in increased secretion of IL6 protein] (PMID 19118273)
- 6,7-dimethoxy-3-phenylquinoxaline inhibits the reaction [Leukotriene D4 results in increased phosphorylation of and results in increased activity of PDGFRB protein] (PMID 12223454)
- bisindolylmaleimide I inhibits the reaction [Leukotriene D4 results in increased phosphorylation of and results in increased activity of PDGFRB protein] (PMID 12223454)
- Leukotriene D4 promotes the reaction [SRC protein binds to PDGFRB protein] (PMID 12223454)
- Leukotriene D4 results in increased phosphorylation of and results in increased activity of PDGFRB protein (PMID 12223454)
- lipoxin A4 inhibits the reaction [Leukotriene D4 results in increased activity of PDGFRB protein] (PMID 12223454)
- pobilukast inhibits the reaction [Leukotriene D4 results in increased phosphorylation of and results in increased activity of PDGFRB protein] (PMID 12223454)
- Leukotriene D4 results in increased phosphorylation of and results in increased activity of SRC protein (PMID 12223454)
- pobilukast inhibits the reaction [Leukotriene D4 results in increased activity of SRC protein] (PMID 12223454)
- BAY u9773 inhibits the reaction [Leukotriene D4 results in increased secretion of TNF protein] (PMID 19118273)
- montelukast inhibits the reaction [Leukotriene D4 results in increased secretion of TNF protein] (PMID 19118273)
- zileuton inhibits the reaction [Leukotriene D4 results in increased secretion of TNF protein] (PMID 19118273)

Effects on cell and tissue processes:
- [CYSLTR2 protein mutant form results in increased G protein-coupled receptor signaling in absence of ligand] inhibits the reaction [[Leukotriene D4 results in increased positive regulation of protein binding] which results in increased arrestin family protein binding], in HEK293 Cells (PMID 33288675)
- [[Leukotriene D4 binds to and results in increased activity of CYSLTR2 protein] which results in increased positive regulation of protein binding] which results in increased arrestin family protein binding, in HEK293 Cells (PMID 33288675)
- Leukotriene D4 promotes the reaction [EGF protein results in increased DNA synthesis involved in mitotic DNA replication], in Respiratory System, Muscle, Smooth, Cells, Cultured (PMID 9730873)
- pobilukast inhibits the reaction [Leukotriene D4 promotes the reaction [EGF protein results in increased DNA synthesis involved in mitotic DNA replication]], in Respiratory System, Muscle, Smooth, Cells, Cultured (PMID 9730873)
- pranlukast inhibits the reaction [Leukotriene D4 promotes the reaction [EGF protein results in increased DNA synthesis involved in mitotic DNA replication]], in Respiratory System, Muscle, Smooth, Cells, Cultured (PMID 9730873)
- [CYSLTR2 protein mutant form results in increased G protein-coupled receptor signaling in absence of ligand] inhibits the reaction [Leukotriene D4 results in increased positive regulation of protein binding], in HEK293 Cells (PMID 33288675)
- [CYSLTR2 protein mutant form results in increased G protein-coupled receptor signaling in absence of ligand] which results in decreased susceptibility to Leukotriene D4, in HEK293 Cells (PMID 33288675)
- Leukotriene D4 promotes the reaction [EGF protein results in increased positive regulation of cell population proliferation], in Respiratory System, Muscle, Smooth, Cells, Cultured (PMID 9730873)
- [Leukotriene D4 binds to and results in increased activity of CYSLTR2 protein] which results in increased positive regulation of protein binding, in HEK293 Cells (PMID 33288675)
- Leukotriene D4 results in increased smooth muscle contraction, in Respiratory System, Muscle, Smooth, Cells, Cultured (PMID 9730873)
- pobilukast inhibits the reaction [Leukotriene D4 results in increased smooth muscle contraction], in Respiratory System, Muscle, Smooth, Cells, Cultured (PMID 9730873)
- pranlukast inhibits the reaction [Leukotriene D4 results in increased smooth muscle contraction], in Respiratory System, Muscle, Smooth, Cells, Cultured (PMID 9730873)
- zafirlukast inhibits the reaction [Leukotriene D4 results in increased smooth muscle contraction], in Respiratory System, Muscle, Smooth, Cells, Cultured (PMID 9730873)
